RNF20-RNF40
Signalling relations curated in SPIKE. Organism: Homo sapiens.
ubiquitin E3 ligase that monoubiquitinae human histone H2B

BRIEFINGS IN FUNCTIONAL GENOMICS AND PROTEOMICS. VOL 5. NO 3. 179^189

Complex with members: RNF20, RNF40, UBE2E1
Downstream: RNF20-RNF40 activates (+) H2B by ubiquitination, acting on H2BC11 [Fleming 2008, PMID 18614047]
Downstream: RNF20-RNF40 activates (+) H2BC3 by ubiquitination [Fleming 2008, PMID 18614047]